Compound: 1-Alkyl-sn-glycerol
KEGG compound C02773
Also called: 1-O-Alkyl-sn-glycerol

## Properties
* Formula: C3H7O3R

## Reactions
* 1-Alkyl-2-acetyl-sn-glycerol + H2O <=> 1-Alkyl-sn-glycerol + Acetate (R04043, EC 3.1.1.71)
* ATP + 1-Alkyl-sn-glycerol <=> ADP + 1-Alkyl-sn-glycero-3-phosphate (R04126, EC 2.7.1.93)
* 1-Alkyl-sn-glycerol + Tetrahydropteridine + Oxygen <=> 1-Hydroxyalkyl-sn-glycerol + 4a-Hydroxy-5,6,7,8-tetrahydropteridine (R12593, EC 1.14.16.5)

## Pathways
* Ether lipid metabolism (map00565)

## Classification
* Lipids > GL  Glycerolipids > GL01 Monoradylglycerols > GL0102 Monoalkylglycerols

## Comment
* Generic compound in reaction hierarchy

## Cross-references
* PubChem: 5725
* ChEBI: 15850 36594
